EC 5.4.99.8: Cycloartenol synthase (BRENDA) (part 2 of 2)
Reaction: (3S)-2,3-epoxy-2,3-dihydrosqualene = Cycloartenol

Subunits:
- x * 83000, about, recombinant enzyme, SDS-PAGE; Withania somnifera [Mishra 2016]
- x * 85900, sequence calculation, x * 113000, recombinant GST-tagged enzyme, SDS-PAGE; Withania somnifera [Dhar 2014]
- x * 87500, about, sequence calculation; Siraitia grosvenorii [Zhao 2017]
- x * 87500, calculated from sequence; Siraitia grosvenorii [Zhao 2017]
- dimer (2 * 55000, SDS-PAGE); Pisum sativum, Isodon japonicus [Abe 1988, Abe 1992, Abe 1989]

Molecular weight:
- 100000 Da (HPLC gel filtration); Pisum sativum [Abe 1988]
- 110000 Da (gel filtration); Isodon japonicus [Abe 1989]
- 113000 Da (x * 85900, sequence calculation, x * 113000, recombinant GST-tagged enzyme, SDS-PAGE); Withania somnifera [Dhar 2014]
- 55000 Da (2 * 55000, SDS-PAGE); Pisum sativum, Isodon japonicus [Abe 1988, Abe 1992, Abe 1989]
- 81000 Da (calculated from nucleotide sequence); Dictyostelium discoideum [Godzina 2000]
- 85900 Da (x * 85900, sequence calculation, x * 113000, recombinant GST-tagged enzyme, SDS-PAGE); Withania somnifera [Dhar 2014]
- 86300 Da (calculated from amino acid sequence); Centella asiatica [Kim 2005]

pH optimum:
- 6.5-7.5; Pisum sativum, Isodon japonicus [Abe 1992, Abe 1989]
- 7-7.3; Ochromonas malhamensis [Beastall 1971]

Temperature optimum:
- 37 °C (30 min incubation); Ochromonas malhamensis [Beastall 1971]

pI:
- 6.14 (calculated from sequence); Siraitia grosvenorii [Zhao 2017]
- 6.14 (sequence calculation); Siraitia grosvenorii [Zhao 2017]
- 6.39 (sequence calculation); Withania somnifera [Dhar 2014]

Cloning:
- cloning of full-length gene WsCAS by homology-based PCR method, DNA and amino acid sequence determination and analysis, sequence comparisons, transformation of overexpressing and RNAi constructs into Withania somnifera plants via Agrobacterium strain GV3101 transformation method, quantitative RT-PCR enzyme expression analysis; Withania somnifera [Mishra 2016]
- DNA and amino acid sequence determination and analysis, sequence comparisons and phylogenetic analysis, cloning and expression in Escherichia coli strain D5alpha, functional expression of GST-tagged enzyme in Schizosaccharomyces pombe; Withania somnifera [Dhar 2014]
- expressed in Escherichia coli and in the yeast mutant GIL77; Adiantum capillus-veneris [Shinozaki 2008]
- expressed in Saccharomyces cerevisiae mutant GIL77 cells; Kalanchoe daigremontiana [Wang 2010]
- expression in DH5-alpha Escherichia coli competent cells; Centella asiatica [Kim 2005]
- expression in Escherichia coli; Arabidopsis thaliana [Segura 2002]
- expression in Rhodobacter capsulatus SB1003; Arabidopsis thaliana, Stigmatella aurantiaca [Hage-Hülsmann 2019]
- expression in Sacchaormyces cerevisiae; Ricinus communis [Guhling 2006]
- expression in Saccharomyces cerevisiae; Dictyostelium discoideum, Arabidopsis thaliana, Rhizophora stylosa, Kandelia candel [Godzina 2000, Lodeiro 2005, Basyuni 2007]
- expression in yeast; Pisum sativum, Arabidopsis thaliana [Morita 1997, Corey 1993]
- full-length cDNAs of SgCAS is cloned by a rapid amplification of cDNA-ends with polymerase chain reaction approach. Transient expression in Nicotiana benthamiana; Siraitia grosvenorii [Zhao 2017]
- gene CAS, recombinant expression in TBY-2 cells, usage of Agrobacterium tumefaciens strain LBA4404 hyper-virulent strain and transformation into BY-2 cell suspensions via co-culture, quantitative reverse transcriptase-mediated real-time PCR enzyme expression analysis. After 6 days of treatment, the expression of NtCAS1 increases 2.5fold in the BY-2 cells; Nicotiana tabacum [Gas-Pascual 2015]
- gene CAS1, sequence comparisons and phylogenetic tree; Nicotiana benthamiana [Gas-Pascual 2014]
- gene CAS1, sequence comparisons and phylogenetic tree, recombinant expression in the Saccharomyces cerevisiae mutant erg7 that lacks an endogenous lanosterol synthase. Upon galactose-induced expression of NtCAS1, yeast cells grown in the presence of exogenous ergosterol display a sterol profile that includes cycloartenol and four other sterols in addition to ergosterol. The major sterol is 24-methylene pollinastanol that accounts for 53% of the total and represents the most probable pathway end-product generated by the yeast steroidogenic machinery, apparently being versatile enough to accept cycloartenol as a substrate; Nicotiana tabacum [Gas-Pascual 2014]
- gene is present in single copy. Expression of enzyme in Saccharomyces cerevisiae; Lotus japonicus [Sawai 2006b]
- gene LdCAS, DNA and amino acid sequence determination and analysis, sequence comparisons and phylogenetic analysis, functional recombinant expression in a sterol-engineered Saccharomyces cerevisiae strains PA14, TM097, and TM122, that are derived from strain TM1 in the S288c / BY4742 background. Yeast strain PA14 is derived from strain TM1 by knocking out the TRP1 gene using CRISPR/Cas9; Laurencia dendroidea [Calegario 2016]
- gene SgCAS, DNA and amino acid sequence determination and analysis, sequence comparisons and phylogenetic analysis, gene SgCAS belongs to the cycloartenol synthase cluster, quantitative real-time PCR enzyme expression analysis, transcriptome analysis, recombinant expression in Escherichia coli strain BL21(DE3), transient expression of GFP-tagged SgCAS in Nicotiana benthsmiana lower epidermal cells; Siraitia grosvenorii [Zhao 2017]
- isozyme CAS1, RNA-sequencing analysis from seedling genome, cloning from cDNA library, DNA and amino acid sequence determination and analysis, isozyme sequence comparison, phylogenetic tree of OSCs, quantitative RT-PCR enzyme expression analysis, functional recombinant expression in Saccharomyces cerevisiae, GC-MS analysis of cycloartenol in yeast; Polygala tenuifolia [Jin 2017]
- isozyme CAS2, RNA-sequencing analysis from seedling genome, cloning from cDNA library, DNA and amino acid sequence determination and analysis, isozyme sequence comparison, phylogenetic tree of OSCs, quantitative RT-PCR enzyme expression analysis, functional recombinant expression in Saccharomyces cerevisiae, GC-MS analysis of cycloartenol in yeast; Polygala tenuifolia [Jin 2017]
- mutants are expressed in Saccharomyces cerevisiae strain LHY4; Arabidopsis thaliana [Lodeiro 2004]
- on the base of callus cells, enzyme CAS recombinant expression in Panax notoginseng cells using Agrobacterium tumefaciens strain EHA105 for transfection, coexpression with farnesyl diphosphate synthase (FPS). Plasmid pHellsgate-CAS is transformed into the wild-type cells, and pCAMBIA1300S-FPS is then introduced into the pHellsgate-CAS transformed cells. Quantitative real-time RT-PCR enzyme expression analysis; Panax notoginseng [Yang 2017]
- sequence comparisons of lanosterol synthases and cycloartenol synthases from several organisms; Arabidopsis thaliana [Kolesnikova 2006]

Purification:
- partial; Ochromonas malhamensis [Rees 1969]

Application:
- synthesis (the triterpene cycloartenol can be produced in Rhodobacter capsulatus SB1003. Rhodobacter capsulatus SB1003 is a promising host for the functional expression of triterpene biosynthetic enzymes from plants and microbes); Arabidopsis thaliana, Stigmatella aurantiaca [Hage-Hülsmann 2019]

Names used:
- (S)-2,3-epoxysqualene mutase; Withania somnifera [Mishra 2016]
- ACX; Adiantum capillus-veneris [Shinozaki 2008]
- AtCAS1; Arabidopsis thaliana [Matsuda 2000]
- AthCAS1; Arabidopsis thaliana [Segura 2002]
- CaCYS; Centella asiatica [Kim 2005]
- CAS; Adiantum capillus-veneris, Arabidopsis thaliana, Panax notoginseng, Kalanchoe daigremontiana, Siraitia grosvenorii, Withania somnifera, Laurencia dendroidea [Shinozaki 2008, Ohyama 2009, Hu 2008, Wang 2010, Zhao 2017, Yang 2017, Mishra 2016, Calegario 2016]
- CAS1; Arabidopsis thaliana, Nicotiana benthamiana, Nicotiana tabacum [Babiychuk 2008, Gas-Pascual 2014]
- cycloartenol synthase; Glycyrrhiza glabra, Centella asiatica, Arabidopsis thaliana [Hayashi 2004, Kim 2005, Lodeiro 2004, Lodeiro 2005]
- cycloartenol synthase 1; Arabidopsis thaliana [Babiychuk 2008]
- LdCAS; Laurencia dendroidea [Calegario 2016]
- NbCAS; Nicotiana benthamiana [Gas-Pascual 2014]
- NtCAS; Nicotiana tabacum [Gas-Pascual 2015, Gas-Pascual 2014]
- OSC; Kalanchoe daigremontiana, Polygala tenuifolia [Wang 2010, Jin 2017]
- OSC/CS; Withania somnifera [Dhar 2014]
- Oxidosqualene cyclase; Kalanchoe daigremontiana [Wang 2010]
- PNX; Panax ginseng [Kim 2009]
- PtCAS1; Polygala tenuifolia [Jin 2017]
- PtCAS2; Polygala tenuifolia [Jin 2017]
- SgCAS; Siraitia grosvenorii [Zhao 2017]
- WsCAS; Withania somnifera [Mishra 2016]

References:
[Rees 1969] Rees, H.H.; Goad, L.J.; Goodwin, T.W. 2,3-Oxidosqualene cycloartenol cyclase from Ochromonas malhamensis (1969), Biochim. Biophys. Acta, 176, 892-894.
[Beastall 1971] Beastall, G.H.; Rees, H.H.; Goodwin, T.W. Properties of a 2,3-oxidosqualene-cycloartenol cyclase from Ochromonas malhamensis (1971), FEBS Lett., 18, 175-178.
[Morita 1997] Morita, M.; Shibuya, M.; Lee, M.S.; Sankawa, U.; Ebizuka, Y Molecular cloning of pea cDNA encoding cycloartenol synthase and its functional expression in yeast (1997), Biol. Pharm. Bull., 20, 770-775.
[Abe 1988] Abe, I.; Ebizuka, Y.; Sankawa, U. Purification of 2,3-oxidosqualene:cycloartenol cyclase from pea seedlings (1988), Chem. Pharm. Bull., 36, 5031-5034.
[Abe 1992] Abe, I.; Sankawa, U.; Ebizuka, Y. Purification and properties of squalene-2,3-epoxide cyclase from pea seedlings (1992), Chem. Pharm. Bull., 40, 1755-1760.
[Corey 1993] Corey, E.J.; Matsuda, S.P.T.; Bartel, B. Isolation of an Arabidopsis thaliana gene encoding cycloartenol synthase by functional expression in a yeast mutant lacking lanosterol synthase by the use of a chromatographic screen (1993), Proc. Natl. Acad. Sci. USA, 90, 11628-11632.
[Abe 1989] Abe, I.; Ebizuka, Y.; Seo, S.; Sankawa, U. Purification of squalene-2,3-epoxide cyclase from cell suspension cultures of Rabdosia japonica Hara (1989), FEBS Lett., 249, 100-104.
[Godzina 2000] Godzina, S.M.; Lovato, M.A.; Meyer, M.M.; Foster, K.A.; Wilson, W.K.; Gu, W.; de Hostos, E.L.; Matsuda, S.P. Cloning and characterization of the Dictyostelium discoideum cycloartenol synthase cDNA (2000), Lipids, 35, 249-255.
[Matsuda 2000] Matsuda, S.P.; Darr, L.B.; Hart, E.A.; Herrera, J.B.; McCann, K.E.; Meyer, M.M.; Pang, J.; Schepmann, H.G. Steric bulk at cycloartenol synthase position 481 influences cyclization and deprotonation (2000), Org. Lett., 2, 2261-2263.
[Segura 2002] Segura, M.J.; Lodeiro, S.; Meyer, M.M.; Patel, A.J.; Matsuda, S.P. Directed evolution experiments reveal mutations at cycloartenol synthase residue His477 that dramatically alter catalysis (2002), Org. Lett., 4, 4459-4462.
[Hayashi 2004] Hayashi, H.; Huang, P.; Takada, S.; Obinata, M.; Inoue, K.; Shibuya, M.; Ebizuka, Y. Differential expression of three oxidosqualene cyclase mRNAs in Glycyrrhiza glabra (2004), Biol. Pharm. Bull., 27, 1086-1092.
[Kim 2005] Kim, O.T.; Kim, M.Y.; Hwang, S.J.; Ahn, J.C.; Hwang, B. Cloning and molecular analysis of cDNA encoding cycloartenol synthase from Centella asiatica (L.) urban (2005), Biotechnol. Bioprocess Eng., 10, 16-22.
[Lodeiro 2004] Lodeiro, S.; Segura, M.J.R.; Stahl, M.; Schulz-Gasch, T.; Matsuda, S.P.T. Oxidosqualene cyclase second-sphere residues profoundly influence the product profile (2004), ChemBioChem, 5, 1581-1585.
[Lodeiro 2005] Lodeiro, S.; Schulz-Gasch, T.; Matsuda, S.P.T. Enzyme redesign: two mutations cooperate to convert cycloartenol synthase into an accurate lanosterol synthase (2005), J. Am. Chem. Soc., 127, 14132-14133.
[Kolesnikova 2006] Kolesnikova, M.D.; Xiong, Q.; Lodeiro, S.; Hua, L.; Matsuda, S.P. Lanosterol biosynthesis in plants (2006), Arch. Biochem. Biophys., 447, 87-95.
[Guhling 2006] Guhling, O.; Hobl, B.; Yeats, T.; Jetter, R. Cloning and characterization of a lupeol synthase involved in the synthesis of epicuticular wax crystals on stem and hypocotyl surfaces of Ricinus communis (2006), Arch. Biochem. Biophys., 448, 60-72.
[Basyuni 2007] Basyuni, M.; Oku, H.; Tsujimoto, E.; Baba, S. Cloning and functional expression of cycloartenol synthases from mangrove species Rhizophora stylosa Griff. and Kandelia candel (L.) Druce (2007), Biosci. Biotechnol. Biochem., 71, 1788-1792.
[Sawai 2006b] Sawai, S.; Shindo, T.; Sato, S.; Kaneko, T.; Tabata, S.; Ayabe, S.; Aoki, T. Functional and structural analysis of genes encoding oxidosqualene cyclases of Lotus japonicus (2006), Plant Sci., 170, 247-257.
[Shinozaki 2008] Shinozaki, J.; Shibuya, M.; Masuda, K.; Ebizuka, Y. Squalene cyclase and oxidosqualene cyclase from a fern (2008), FEBS Lett., 582, 310-318.
[Babiychuk 2008] Babiychuk, E.; Bouvier-Nave, P.; Compagnon, V.; Suzuki, M.; Muranaka, T.; Van Montagu, M.; Kushnir, S.; Schaller, H. Allelic mutant series reveal distinct functions for Arabidopsis cycloartenol synthase 1 in cell viability and plastid biogenesis (2008), Proc. Natl. Acad. Sci. USA, 105, 3163-3168.
[Ohyama 2009] Ohyama, K.; Suzuki, M.; Kikuchi, J.; Saito, K.; Muranaka, T. Dual biosynthetic pathways to phytosterol via cycloartenol and lanosterol in Arabidopsis (2009), Proc. Natl. Acad. Sci. USA, 106, 725-730.
[Hu 2008] Hu, F.; Zhong, J. Jasmonic acid mediates gene transcription of ginsenoside biosynthesis in cell cultures of Panax notoginseng treated with chemically synthesized 2-hydroxyethyl jasmonate (2008), Process Biochem., 43, 113-118.
[Kim 2009] Kim, O.; Bang, K.; Kim, Y.; Hyun, D.; Kim, M.; Cha, S. Upregulation of ginsenoside and gene expression related to triterpene biosynthesis in ginseng hairy root cultures elicited by methyl jasmonate (2009), Plant Cell Tissue Organ Cult., 98, 25-33.
[Wang 2010] Wang, Z.; Yeats, T.; Han, H.; Jetter, R. Cloning and characterization of oxidosqualene cyclases from Kalanchoe daigremontiana: enzymes catalyzing up to 10 rearrangement steps yielding friedelin and other triterpenoids (2010), J. Biol. Chem., 285, 29703-29712.
[Dhar 2014] Dhar, N.; Rana, S.; Razdan, S.; Bhat, W.W.; Hussain, A.; Dhar, R.S.; Vaishnavi, S.; Hamid, A.; Vishwakarma, R.; Lattoo, S.K. Cloning and functional characterization of three branch point oxidosqualene cyclases from Withania somnifera (L.) Dunal (2014), J. Biol. Chem., 289, 17249-17267.
[Zhao 2017] Zhao, H.; Tang, Q.; Mo, C.; Bai, L.; Tu, D.; Ma, X. Cloning and characterization of squalene synthase and cycloartenol synthase from Siraitia grosvenorii (2017), Acta Pharm. Sin. B, 7, 215-222 .
[Jin 2017] Jin, M.; Lee, W.; Kim, O. Two cycloartenol synthases for phytosterol biosynthesis in Polygala tenuifolia willd (2017), Int. J. Mol. Sci., 18, 2426-2437 .
[Gas-Pascual 2015] Gas-Pascual, E.; Simonovik, B.; Heintz, D.; Bergdoll, M.; Schaller, H.; Bach, T.J. Inhibition of cycloartenol synthase (CAS) function in tobacco BY-2 cell suspensions a proteomic analysis (2015), Lipids, 50, 773-784 .
[Yang 2017] Yang, Y.; Ge, F.; Sun, Y.; Liu, D.; Chen, C. Strengthening triterpene saponins biosynthesis by over-expression of farnesyl pyrophosphate synthase gene and RNA interference of cycloartenol synthase gene in Panax notoginseng cells (2017), Molecules, 22, 581-592 .
[Mishra 2016] Mishra, S.; Bansal, S.; Mishra, B.; Sangwan, R.S.; Asha, R.S.; Jadaun, J.S.; Sangwan, N.S. RNAi and homologous overexpression based functional approaches reveal triterpenoid synthase gene-cycloartenol synthase is involved in downstream withanolide biosynthesis in Withania somnifera (2016), PLoS ONE, 11, e0149691 .
[Calegario 2016] Calegario, G.; Pollier, J.; Arendt, P.; de Oliveira, L.S.; Thompson, C.; Soares, A.R.; Pereira, R.C.; Goossens, A.; Thompson, F.L. Cloning and functional characterization of cycloartenol synthase from the red seaweed Laurencia dendroidea (2016), PLoS ONE, 11, e0165954 .
[Gas-Pascual 2014] Gas-Pascual, E.; Berna, A.; Bach, T.J.; Schaller, H. Plant oxidosqualene metabolism cycloartenol synthase-dependent sterol biosynthesis in Nicotiana benthamiana (2014), PLoS ONE, 9, e109156-64 .
[Hage-Hülsmann 2019] Hage-Hülsmann, J.; Metzger, S.; Wewer, V.; Buechel, F.; Troost, K.; Thies, S.; Loeschcke, A.; Jaeger, K.; Drepper, T. Biosynthesis of cycloartenol by expression of plant and bacterial oxidosqualene cyclases in engineered Rhodobacter capsulatus (2019), J. Biotechnol., S4, 100014.